Ortholog: SH2 domain-containing protein 4A
KEGG ortholog K17577
Symbol: SH2D4A

## Functional classification
- KEGG Orthology (KO) > Brite Hierarchies > Protein families: metabolism > Protein phosphatases and associated proteins
- KEGG Orthology (KO) > Brite Hierarchies > Protein families: signaling and cellular processes > Domain-containing proteins not elsewhere classified
- Protein phosphatases and associated proteins > Protein serine/threonine phosphatases > Phosphoprotein phosphatases (PPPs) > Protein phosphatase-1 > PP1-interacting proteins (PIPs)
- Domain-containing proteins not elsewhere classified > Src homology (SH) domain-containing proteins > Other SH2 and SH3-containing proteins

## Genes in model organisms
- Homo sapiens (human): SH2D4A
- Mus musculus (house mouse): Sh2d4a
- Caenorhabditis elegans (nematode): F13B12.6
- Rattus norvegicus (rat): Sh2d4a
- Danio rerio (zebrafish): sh2d4a, zgc:92242, zgc:100829

## References
- Li T et al. SH2D4A regulates cell proliferation via the ERalpha/PLC-gamma/PKC pathway. BMB Rep 42:516-22 (2009) doi:10.5483/bmbrep.2009.42.8.516
- Lapinski PE et al. Genetic analysis of SH2D4A, a novel adapter protein related to T cell-specific adapter and adapter protein in lymphocytes of unknown function, reveals a redundant function in T cells. J Immunol 181:2019-27 (2008) doi:10.4049/jimmunol.181.3.2019
